Pathway: Metabolic pathways (part 31 of 40)
KEGG reference pathway map01100

Further reactions:
- Dehydroepiandrosterone <=> Dehydroepiandrosterone sulfate. Reaction R03404: Dehydroepiandrosterone sulfate + H2O <=> Dehydroepiandrosterone + Sulfate [EC 3.1.6.2]. Catalysed by steryl-sulfatase (STS, K01131).
- Dehydroepiandrosterone <=> Dehydroepiandrosterone sulfate. Reaction R03405: 3'-Phosphoadenylyl sulfate + Dehydroepiandrosterone <=> Adenosine 3',5'-bisphosphate + Dehydroepiandrosterone sulfate [EC 2.8.2.2]. Catalysed by alcohol sulfotransferase (SULT2B, K01015).
- Estrone <=> Estrone 3-sulfate. Reaction R02350: 3'-Phosphoadenylyl sulfate + Estrone <=> Adenosine 3',5'-bisphosphate + Estrone 3-sulfate [EC 2.8.2.15, 2.8.2.4]. Catalysed by estrone sulfotransferase (SULT1E1, STE, K01016).
- Estrone <=> Estradiol-17beta. Reaction R02352: Estradiol-17beta + NAD+ <=> Estrone + NADH + H+ [EC 1.1.1.51, 1.1.1.62]. Catalysed by 17beta-estradiol 17-dehydrogenase (HSD17B1, K00044); aldo-keto reductase family 1 member C3 (AKR1C3, K04119); 17beta-estradiol 17-dehydrogenase / very-long-chain 3-oxoacyl-CoA reductase (HSD17B12, KAR, K10251); 17beta-estradiol 17-dehydrogenase / 3alpha(17beta)-hydroxysteroid dehydrogenase (NAD+) (HSD17B2, K13368); 17beta-estradiol 17-dehydrogenase / all-trans-retinol dehydrogenase (NAD+) / 3alpha(17beta)-hydroxysteroid dehydrogenase (NAD+) (HSD17B6, K13369); 17beta-estradiol 17-dehydrogenase / 3alpha(17beta)-hydroxysteroid dehydrogenase (NAD+) / 3-oxoacyl-[acyl-carrier protein] reductase alpha subunit (HSD17B8, K13370); 17beta-estradiol 17-dehydrogenase / 3beta-hydroxysteroid 3-dehydrogenase (HSD17B7, K13373).
- Estradiol-17beta <=> 19-Oxotestosterone. Reaction R03087: 19-Oxotestosterone + Oxygen + [Reduced NADPH---hemoprotein reductase] <=> Estradiol-17beta + Formate + [Oxidized NADPH---hemoprotein reductase] + H2O [EC 1.14.14.14]. Catalysed by aromatase (CYP19A, K07434).
- 19-Oxotestosterone <=> 19-Hydroxytestosterone. Reaction R04761: 19-Hydroxytestosterone + [Reduced NADPH---hemoprotein reductase] + Oxygen <=> 19-Oxotestosterone + [Oxidized NADPH---hemoprotein reductase] + 2 H2O [EC 1.14.14.14]. Catalysed by aromatase (CYP19A, K07434).
- 19-Hydroxytestosterone <=> Testosterone. Reaction R02501: Testosterone + [Reduced NADPH---hemoprotein reductase] + Oxygen <=> 19-Hydroxytestosterone + [Oxidized NADPH---hemoprotein reductase] + H2O [EC 1.14.14.14]. Catalysed by aromatase (CYP19A, K07434).
- Testosterone <=> Androstenediol. Reaction R02499: Testosterone + H+ + NADH <=> Androstenediol + NAD+ [EC 1.1.1.145, 5.3.3.1]. Catalysed by 3beta-hydroxy-Delta5-steroid dehydrogenase / steroid Delta-isomerase (HSD3B, K00070).
- Androstenediol <=> Dehydroepiandrosterone. Reaction R03406: Androstenediol + NAD+ <=> Dehydroepiandrosterone + NADH + H+ [EC 1.1.1.51]. Catalysed by aldo-keto reductase family 1 member C3 (AKR1C3, K04119).
- Androstenediol <=> Dehydroepiandrosterone. Reaction R03407: Androstenediol + NADP+ <=> Dehydroepiandrosterone + NADPH + H+ [EC 1.1.1.51]. Catalysed by aldo-keto reductase family 1 member C3 (AKR1C3, K04119).
- Estradiol-17beta <=> Estriol. Reaction R03089: Estradiol-17beta + H+ + Oxygen + NADPH <=> Estriol + NADP+ + H2O [EC 1.14.14.1]. Catalysed by cytochrome P450 family 1 subfamily A1 (CYP1A1, K07408).
- Estriol <=> 16alpha-Hydroxyestrone. Reaction R04681: Estriol + NAD+ <=> 16alpha-Hydroxyestrone + NADH + H+ [EC 1.1.1.62]. Catalysed by 17beta-estradiol 17-dehydrogenase (HSD17B1, K00044); 17beta-estradiol 17-dehydrogenase / very-long-chain 3-oxoacyl-CoA reductase (HSD17B12, KAR, K10251); 17beta-estradiol 17-dehydrogenase / 3alpha(17beta)-hydroxysteroid dehydrogenase (NAD+) (HSD17B2, K13368); 17beta-estradiol 17-dehydrogenase / all-trans-retinol dehydrogenase (NAD+) / 3alpha(17beta)-hydroxysteroid dehydrogenase (NAD+) (HSD17B6, K13369); 17beta-estradiol 17-dehydrogenase / 3alpha(17beta)-hydroxysteroid dehydrogenase (NAD+) / 3-oxoacyl-[acyl-carrier protein] reductase alpha subunit (HSD17B8, K13370); 17beta-estradiol 17-dehydrogenase / 3beta-hydroxysteroid 3-dehydrogenase (HSD17B7, K13373).
- Estriol <=> 16alpha-Hydroxyestrone. Reaction R04682: Estriol + NADP+ <=> 16alpha-Hydroxyestrone + NADPH + H+ [EC 1.1.1.62]. Catalysed by 17beta-estradiol 17-dehydrogenase (HSD17B1, K00044); 17beta-estradiol 17-dehydrogenase / very-long-chain 3-oxoacyl-CoA reductase (HSD17B12, KAR, K10251); 17beta-estradiol 17-dehydrogenase / 3alpha(17beta)-hydroxysteroid dehydrogenase (NAD+) (HSD17B2, K13368); 17beta-estradiol 17-dehydrogenase / all-trans-retinol dehydrogenase (NAD+) / 3alpha(17beta)-hydroxysteroid dehydrogenase (NAD+) (HSD17B6, K13369); 17beta-estradiol 17-dehydrogenase / 3alpha(17beta)-hydroxysteroid dehydrogenase (NAD+) / 3-oxoacyl-[acyl-carrier protein] reductase alpha subunit (HSD17B8, K13370); 17beta-estradiol 17-dehydrogenase / 3beta-hydroxysteroid 3-dehydrogenase (HSD17B7, K13373).
- Estrone <=> Estradiol-17beta. Reaction R02353: Estradiol-17beta + NADP+ <=> Estrone + NADPH + H+ [EC 1.1.1.51, 1.1.1.62]. Catalysed by 17beta-estradiol 17-dehydrogenase (HSD17B1, K00044); aldo-keto reductase family 1 member C3 (AKR1C3, K04119); 17beta-estradiol 17-dehydrogenase / very-long-chain 3-oxoacyl-CoA reductase (HSD17B12, KAR, K10251); 17beta-estradiol 17-dehydrogenase / 3alpha(17beta)-hydroxysteroid dehydrogenase (NAD+) (HSD17B2, K13368); 17beta-estradiol 17-dehydrogenase / all-trans-retinol dehydrogenase (NAD+) / 3alpha(17beta)-hydroxysteroid dehydrogenase (NAD+) (HSD17B6, K13369); 17beta-estradiol 17-dehydrogenase / 3alpha(17beta)-hydroxysteroid dehydrogenase (NAD+) / 3-oxoacyl-[acyl-carrier protein] reductase alpha subunit (HSD17B8, K13370); 17beta-estradiol 17-dehydrogenase / 3beta-hydroxysteroid 3-dehydrogenase (HSD17B7, K13373).
- Estrone <=> 16alpha-Hydroxyestrone. Reaction R02356: Estrone + H+ + Oxygen + NADPH <=> 16alpha-Hydroxyestrone + NADP+ + H2O [EC 1.14.14.1, 1.14.14.-]. Catalysed by cytochrome P450 family 3 subfamily A (CYP3A, K07424); cytochrome P450 family 3 subfamily A4 (CYP3A4, K17689); cytochrome P450 family 3 subfamily A5 (CYP3A5, K17690).
- Thymine <=> 5-Methylbarbiturate. Reaction R01413: Thymine + Acceptor + H2O <=> 5-Methylbarbiturate + Reduced acceptor [EC 1.17.99.4]. Enzyme: uracil/thymine dehydrogenase.
- 5-Methylbarbiturate <=> 3-Oxo-3-ureidoisobutyrate. Reaction R10777: 5-Methylbarbiturate + H2O <=> 3-Oxo-3-ureidoisobutyrate [EC 3.5.2.1]. Catalysed by barbiturase (bar, K19794).
- 3-Oxo-3-ureidoisobutyrate <=> Methylmalonate. Reaction R10778: 3-Oxo-3-ureidoisobutyrate + H2O <=> Methylmalonate + Urea [EC 3.5.1.95]. Catalysed by ureidomalonase (K19795).
- Thymine <=> Thymidine. Reaction R01570: Thymidine + Orthophosphate <=> Thymine + 2-Deoxy-D-ribose 1-phosphate [EC 2.4.2.2, 2.4.2.4]. Catalysed by pyrimidine-nucleoside phosphorylase (pdp, K00756); thymidine phosphorylase (deoA, TYMP, K00758); purine/pyrimidine-nucleoside phosphorylase (ppnP, K09913).
- Thymidine <=> dTMP. Reaction R01567: ATP + Thymidine <=> ADP + dTMP [EC 2.7.1.145, 2.7.1.21]. Catalysed by thymidine kinase (tdk, TK, K00857); deoxynucleoside kinase (dnk, K05961).
- dTMP <=> dTDP. Reaction R02092: dTDP + H2O <=> dTMP + Orthophosphate [EC 3.6.1.5]. Catalysed by apyrase (ENTPD1_3_8, CD39, K01510); apyrase (APY, K14641); Golgi apyrase (YND1, K14642).
- dTDP <=> dTTP. Reaction R02095: dTTP + H2O <=> dTDP + Orthophosphate [EC 3.6.1.39, 3.6.1.5]. Catalysed by apyrase (ENTPD1_3_8, CD39, K01510); apyrase (APY, K14641); Golgi apyrase (YND1, K14642).
- dTTP <=> dTMP. Reaction R11323: dTTP + H2O <=> dTMP + Diphosphate [EC 3.6.1.9, 3.6.1.-]. Catalysed by ectonucleotide pyrophosphatase/phosphodiesterase family member 1/3 (ENPP1_3, CD203, K01513); nucleoside triphosphate diphosphatase (mazG, K04765); nucleoside triphosphate pyrophosphatase (yhdE, K06287); putative bifunctional nucleoside triphosphate pyrophosphatase / methyltransferase (ASMTL, K25435).
- dTMP <=> Thymine. Reaction R12956: dTMP + H2O <=> Thymine + 2-Deoxy-D-ribose 1-phosphate [EC 3.2.2.10]. Catalysed by pyrimidine/purine-5'-nucleotide nucleosidase (ppnN, K06966).
- Thymidine <=> dTMP. Reaction R01569: dTMP + H2O <=> Thymidine + Orthophosphate [EC 3.1.3.35, 3.1.3.5, 3.1.3.89, 3.1.3.-]. Catalysed by 5'-nucleotidase (K01081); 5'-nucleotidase (nagD, K02566); 5'/3'-nucleotidase (surE, K03787); 5'-nucleotidase (yfdR, K06952); 5'-deoxynucleotidase (YGK1, HDDC2, K07023); 2',3'-cyclic-nucleotide 2'-phosphodiesterase / 3'-nucleotidase / 5'-nucleotidase (yfkN, K08693); 5'-deoxynucleotidase (yfbR, K08722); pyrimidine 5'-nucleotidase (yjjG, K08723); 5'-nucleotidase / UDP-sugar diphosphatase (ushA, K11751); 5'-nucleotidase (NT5E, CD73, K19970); pyrimidine 5'-nucleotidase (pynA, K25434).
- iGb3-Cer + UDP-N-acetyl-D-galactosamine <=> iGb4-Cer. Reaction R11321: UDP-N-acetyl-D-galactosamine + iGb3-Cer <=> UDP + iGb4-Cer [EC 2.4.1.79]. Catalysed by galactosylgalactosylglucosylceramide beta-D-acetylgalactosaminyltransferase (B3GALNT1, B3GALT3, K00719).
- iGb4-Cer + UDP-N-acetyl-D-galactosamine <=> (Gal)2 (GalNAc)2 (Glc)1 (Cer)1. Reaction R11322: UDP-N-acetyl-D-galactosamine + iGb4-Cer <=> UDP + G02977 [EC 2.4.1.88]. Catalysed by globoside alpha-N-acetylgalactosaminyltransferase (GBGT1, K00722).
- Thomsen-Friedenreich antigen <=> Sialyl T antigen. Reaction R05913: CMP-N-acetylneuraminate + Thomsen-Friedenreich antigen <=> CMP + Sialyl T antigen [EC 2.4.3.4]. Catalysed by beta-galactoside alpha-2,3-sialyltransferase (sialyltransferase 4A) (ST3GAL1, K00780); beta-galactoside alpha-2,3-sialyltransferase (sialyltransferase 4B) (ST3GAL2, K03368).
- Sialyl T antigen <=> (Gal)1 (GalNAc)1 (Neu5Ac)2 (Ser/Thr)1. Reaction R05914: CMP-N-acetylneuraminate + Sialyl T antigen <=> CMP + G00027 [EC 2.4.3.3, 2.4.3.7]. Catalysed by N-acetylgalactosaminide alpha-2,6-sialyltransferase (sialyltransferase 7C) (ST6GALNAC3, K03373); N-acetylgalactosaminide alpha-2,6-sialyltransferase (sialyltransferase 7D) (ST6GALNAC4, K03374); alpha-N-acetylgalactosaminide alpha-2,6-sialyltransferase (sialyltransferase 7A) (ST6GALNAC1, K03479); alpha-N-acetylgalactosaminide alpha-2,6-sialyltransferase (sialyltransferase 7B) (ST6GALNAC2, K06616).
- (GalNAc)1 (GlcNAc)1 (Ser/Thr)1 <=> (Gal)1 (GalNAc)1 (GlcNAc)1 (Ser/Thr)1. Reaction R07628: UDP-D-galactose + G00031 <=> UDP + G00032 [EC 2.4.1.-]. Catalysed by beta-1,4-galactosyltransferase 5 (B4GALT5, K09905).
- Toluene <=> o-Cresol. Reaction R03560: Toluene + Oxygen + NADH + H+ <=> o-Cresol + NAD+ + H2O [EC 1.14.13.243]. Catalysed by phenol/toluene 2-monooxygenase (NADH) P3/A3 (dmpN, poxD, K16242); phenol/toluene 2-monooxygenase (NADH) P1/A1 (dmpL, poxB, K16243); phenol/toluene 2-monooxygenase (NADH) P2/A2 (dmpM, poxC, K16244); phenol/toluene 2-monooxygenase (NADH) P4/A4 (dmpO, poxE, K16245); phenol/toluene 2-monooxygenase (NADH) P5/A5 (dmpP, poxF, K16246); phenol/toluene 2-monooxygenase (NADH) P0/A0 (dmpK, poxA, K16249).
- o-Cresol <=> 2,3-Dihydroxytoluene. Reaction R03608: o-Cresol + Oxygen + NADH + H+ <=> 2,3-Dihydroxytoluene + NAD+ + H2O [EC 1.14.13.243]. Catalysed by phenol/toluene 2-monooxygenase (NADH) P3/A3 (dmpN, poxD, K16242); phenol/toluene 2-monooxygenase (NADH) P1/A1 (dmpL, poxB, K16243); phenol/toluene 2-monooxygenase (NADH) P2/A2 (dmpM, poxC, K16244); phenol/toluene 2-monooxygenase (NADH) P4/A4 (dmpO, poxE, K16245); phenol/toluene 2-monooxygenase (NADH) P5/A5 (dmpP, poxF, K16246); phenol/toluene 2-monooxygenase (NADH) P0/A0 (dmpK, poxA, K16249).
- Toluene <=> 4-Cresol. Reaction R05666: Toluene + NADH + H+ + Oxygen <=> 4-Cresol + NAD+ + H2O [EC 1.14.13.236]. Catalysed by toluene monooxygenase system protein A (tmoA, tbuA1, K15760); toluene monooxygenase system protein B (tmoB, tbuU, K15761); toluene monooxygenase system ferredoxin subunit (tmoC, tbuB, K15762); toluene monooxygenase system protein D (tmoD, tbuV, K15763); toluene monooxygenase system protein E (tmoE, tbuA2, K15764); toluene monooxygenase electron transfer component (tmoF, tbuC, K15765).
- Coenzyme F420 <=> Coenzyme F420-3. Reaction R09401: ATP + Coenzyme F420 + L-Glutamate <=> ADP + Coenzyme F420-3 + Orthophosphate [EC 6.3.2.32]. Catalysed by gamma-F420-2:alpha-L-glutamate ligase (cofF, K14940).
- 8-Amino-7-oxononanoate <=> 7,8-Diaminononanoate. Reaction R13517: Spermidine + 8-Amino-7-oxononanoate <=> N-(3-Aminopropyl)-4-aminobutanal + 7,8-Diaminononanoate [EC 2.6.1.127]. Catalysed by bifunctional dethiobiotin synthetase / spermidine---8-amino-7-oxononanoate transaminase (BIO3-BIO1, K19562).
- 7,8-Diaminononanoate <=> 8-Amino-7-(carboxyamino)nonanoate. Reaction R12933: 7,8-Diaminononanoate + CO2 <=> 8-Amino-7-(carboxyamino)nonanoate [EC 6.3.3.3]. Catalysed by dethiobiotin synthetase (bioD, K01935); bifunctional dethiobiotin synthetase / spermidine---8-amino-7-oxononanoate transaminase (BIO3-BIO1, K19562).
- Pimeloyl-CoA <=> 6-Carboxyhex-2-enoyl-CoA. Reaction R05311: Pimeloyl-CoA + NAD+ <=> 6-Carboxyhex-2-enoyl-CoA + NADH + H+ [EC 1.3.1.62]. Catalysed by pimeloyl-CoA dehydrogenase large subunit (pimC, K04118); pimeloyl-CoA dehydrogenase small subunit (pimD, K28556).
- 6-Carboxyhex-2-enoyl-CoA <=> 3-Hydroxypimeloyl-CoA. Reaction R05601: 6-Carboxyhex-2-enoyl-CoA + H2O <=> 3-Hydroxypimeloyl-CoA [EC 4.2.1.-].
- 3-Hydroxypimeloyl-CoA <=> 3-Oxopimeloyl-CoA. Reaction R05305: 3-Hydroxypimeloyl-CoA + NAD+ <=> 3-Oxopimeloyl-CoA + NADH + H+ [EC 1.1.1.259, 1.1.1.35]. Catalysed by 3-hydroxyacyl-CoA dehydrogenase / enoyl-CoA hydratase / 3-hydroxybutyryl-CoA epimerase (fadJ, K01782); 3-hydroxyacyl-CoA dehydrogenase / enoyl-CoA hydratase / 3-hydroxybutyryl-CoA epimerase / enoyl-CoA isomerase (fadB, K01825); 3-hydroxyacyl-CoA dehydrogenase (fadN, K07516).
- 3-Oxopimeloyl-CoA <=> Glutaryl-CoA. Reaction R05586: 3-Oxopimeloyl-CoA + CoA <=> Glutaryl-CoA + Acetyl-CoA [EC 2.3.1.16]. Catalysed by acetyl-CoA acyltransferase (fadA, fadI, K00632).
- Biotin <=> Biotinyl-5'-AMP. Reaction R01074: ATP + Biotin <=> Diphosphate + Biotinyl-5'-AMP [EC 6.2.1.11, 6.3.4.10, 6.3.4.11, 6.3.4.15, 6.3.4.9]. Catalysed by biotin---protein ligase (HLCS, K01942); biotin---[acetyl-CoA-carboxylase] ligase / type III pantothenate kinase (birA-coaX, K01947); BirA family transcriptional regulator, biotin operon repressor / biotin---[acetyl-CoA-carboxylase] ligase (birA, K03524).
- Biotinyl-5'-AMP <=> Holo-[carboxylase]. Reaction R05145: Biotinyl-5'-AMP + Apo-[carboxylase] <=> AMP + Holo-[carboxylase] [EC 6.3.4.10, 6.3.4.11, 6.3.4.15, 6.3.4.9]. Catalysed by biotin---protein ligase (HLCS, K01942); biotin---[acetyl-CoA-carboxylase] ligase / type III pantothenate kinase (birA-coaX, K01947); BirA family transcriptional regulator, biotin operon repressor / biotin---[acetyl-CoA-carboxylase] ligase (birA, K03524).
- Holo-[carboxylase] <=> Biocytin. Reaction R04869: Biocytin + 2 Peptide <=> Holo-[carboxylase] + 2 H2O [EC 3.4.-.-].
- Reaction R05470: Clavaminic acid <=> Clavulanate-9-aldehyde.
- Clavulanate-9-aldehyde <=> Clavulanic acid. Reaction R05471: Clavulanate-9-aldehyde + NADPH + H+ <=> Clavulanic acid + NADP+. Catalysed by clavulanate-9-aldehyde reducatase (car, K12677).
- Naphthalene-1,2-diol <=> 1-Hydroxy-2-naphthoate. Reaction R05632: 1-Hydroxy-2-naphthoate + NADH + H+ + Oxygen <=> Naphthalene-1,2-diol + CO2 + NAD+ + H2O [EC 1.14.13.1, 1.14.13.135]. Catalysed by salicylate hydroxylase (K00480).
- 1-Hydroxy-2-naphthoate <=> 1-Hydroxy-2-naphthaldehyde. Reaction R05649: 1-Hydroxy-2-naphthaldehyde + NAD+ + H2O <=> 1-Hydroxy-2-naphthoate + NADH + H+ [EC 1.2.1.-]. Catalysed by aldehyde dehydrogenase (nidD, K11947).
- 1-Hydroxy-2-naphthaldehyde <=> cis-4-(1'-Hydroxynaphth-2'-yl)-2-oxobut-3-enoate. Reaction R05648: cis-4-(1'-Hydroxynaphth-2'-yl)-2-oxobut-3-enoate + H2O <=> 1-Hydroxy-2-naphthaldehyde + Pyruvate [EC 4.1.2.-]. Catalysed by hydratase-aldolase (phdG, K11946).
- Salicylate <=> Catechol. Reaction R00818: Salicylate + Oxygen + NADH + H+ <=> Catechol + CO2 + NAD+ + H2O [EC 1.14.13.1]. Catalysed by salicylate hydroxylase (K00480).
- 5-Hydroxy-2-oxo-4-ureido-2,5-dihydro-1H-imidazole-5-carboxylate <=> (R)(-)-Allantoin. Reaction R06605: 5-Hydroxy-2-oxo-4-ureido-2,5-dihydro-1H-imidazole-5-carboxylate + H+ <=> (R)(-)-Allantoin + CO2.
- Reaction R03925: (S)-Allantoin <=> (R)(-)-Allantoin [EC 5.1.99.3]. Catalysed by allantoin racemase (hpxA, K16841).
- Allantoate <=> (S)-Ureidoglycine. Reaction R02423: Allantoate + H2O <=> (S)-Ureidoglycine + Ammonia + CO2 [EC 3.5.3.9]. Catalysed by allantoate deiminase (allC, K02083).
- (S)-Ureidoglycine <=> (S)-Ureidoglycolate. Reaction R05554: (S)-Ureidoglycine + H2O <=> (S)-Ureidoglycolate + Ammonia [EC 3.5.3.26]. Catalysed by (S)-ureidoglycine aminohydrolase (ylbA, UGHY, K14977).
- (S)-Ureidoglycolate <=> Ammonia + Glyoxylate. Reaction R00469: (S)-Ureidoglycolate + H2O <=> Glyoxylate + 2 Ammonia + CO2 [EC 3.5.1.116]. Catalysed by ureidoglycolate amidohydrolase (UAH, K18151).
- (S)-Ureidoglycolate <=> Urea. Reaction R00776: (S)-Ureidoglycolate <=> Glyoxylate + Urea [EC 4.3.2.3]. Catalysed by ureidoglycolate lyase (allA, K01483).
- Urea <=> Urea-1-carboxylate. Reaction R00774: ATP + Urea + HCO3- <=> ADP + Orthophosphate + Urea-1-carboxylate [EC 6.3.4.6]. Catalysed by urea/guanidine carboxylase (uca, K01941); urea carboxylase / allophanate hydrolase (DUR1, K14541).
- Urea-1-carboxylate <=> CO2. Reaction R00005: Urea-1-carboxylate + H2O <=> 2 CO2 + 2 Ammonia [EC 3.5.1.54]. Catalysed by allophanate hydrolase (atzF, K01457); urea carboxylase / allophanate hydrolase (DUR1, K14541).
- Urea <=> HCO3-. Reaction R13420: Urea + 2 H2O <=> HCO3- + 2 Ammonia [EC 3.5.1.5]. Catalysed by urease (URE, K01427); urease subunit alpha (ureC, K01428); urease subunit beta (ureB, K01429); urease subunit gamma (ureA, K01430); urease subunit gamma/beta (ureAB, K14048).
- HCO3- <=> CO2. Reaction R10092: HCO3- + H+ <=> CO2 + H2O [EC 4.2.1.1]. Catalysed by carbonic anhydrase (CA, K01672); carbonic anhydrase (cynT, can, K01673); carbonic anhydrase (cah, K01674); carbonic anhydrase (cam, K01743); carbonic anhydrase 2 (CA2, K18245); carbonic anhydrase 4 (CA4, K18246); carbonic anhydrase (csoS3, K28955); carbonic anhydrase (K28956).
- (S)-Ureidoglycolate <=> Oxalureate. Reaction R02935: (S)-Ureidoglycolate + NAD+ <=> Oxalureate + NADH + H+ [EC 1.1.1.154, 1.1.1.350]. Catalysed by ureidoglycolate dehydrogenase (NAD+) (allD, K00073).
- (S)-Ureidoglycolate <=> Oxalureate. Reaction R02936: (S)-Ureidoglycolate + NADP+ <=> Oxalureate + NADPH + H+ [EC 1.1.1.154]. Catalysed by ureidoglycolate dehydrogenase (NAD+) (allD, K00073).
- (S)-Ureidoglycine <=> Glycine. Reaction R10908: (S)-Ureidoglycine + Glyoxylate <=> Glycine + Oxalureate [EC 2.6.1.112]. Catalysed by (S)-ureidoglycine---glyoxylate transaminase (pucG, K00839).
- Allantoate <=> (S)-Ureidoglycine. Reaction R12703: Allantoate + Orthophosphate <=> (S)-Ureidoglycine + Carbamoyl phosphate [EC 2.1.3.16]. Catalysed by ureidoglycine carbamoyltransferase (K24871).
- ADP-glucose <=> D-Glucose 1-phosphate. Reaction R00951: ADP-glucose + H2O <=> AMP + D-Glucose 1-phosphate [EC 3.6.1.21]. Catalysed by ADP-sugar diphosphatase (NUDX14, K18447).
- ADP-glucose <=> alpha-Maltose 1-phosphate. Reaction R11530: ADP-glucose + D-Glucose 1-phosphate <=> ADP + alpha-Maltose 1-phosphate [EC 2.4.1.342]. Catalysed by alpha-maltose-1-phosphate synthase (glgM, K16148).
- alpha-Maltose 1-phosphate <=> Amylose. Reaction R09994: alpha-Maltose 1-phosphate + Amylose(n) <=> Orthophosphate + Amylose(n+2) [EC 2.4.99.16]. Catalysed by starch synthase (maltosyl-transferring) (glgE, K16147).
- Starch <=> alpha-D-Glucose. Reaction R01790: Starch + H2O <=> D-Glucose + Starch [EC 3.2.1.3]. Catalysed by glucoamylase (SGA1, K01178); maltase-glucoamylase (MGAM, K12047); glucan 1,4-alpha-glucosidase (susB, K21574).
- Starch <=> Dextrin. Reaction R02112: Starch <=> Dextrin + Maltose [EC 3.2.1.1, 3.2.1.133, 3.2.1.2]. Catalysed by alpha-amylase (AMY, amyA, K01176); beta-amylase (K01177); cyclomaltodextrinase / maltogenic alpha-amylase / neopullulanase (cd, ma, K01208); maltose alpha-D-glucosyltransferase / alpha-amylase (treS, K05343); maltogenic alpha-amylase (amyM, K05992); alpha-amylase (K07405).
- Reaction R11260: Starch <=> Cyclomaltodextrin [EC 2.4.1.19]. Catalysed by cyclomaltodextrin glucanotransferase (cgt, K00701).
- Cyclomaltodextrin <=> Maltodextrin. Reaction R03122: Cyclomaltodextrin + H2O <=> Maltodextrin [EC 3.2.1.54]. Catalysed by cyclomaltodextrinase / maltogenic alpha-amylase / neopullulanase (cd, ma, K01208).
- Maltodextrin <=> Maltose. Reaction R11262: Maltodextrin + H2O <=> Maltose [EC 3.2.1.1, 3.2.1.133, 3.2.1.2]. Catalysed by alpha-amylase (AMY, amyA, K01176); beta-amylase (K01177); cyclomaltodextrinase / maltogenic alpha-amylase / neopullulanase (cd, ma, K01208); maltose alpha-D-glucosyltransferase / alpha-amylase (treS, K05343); maltogenic alpha-amylase (amyM, K05992); alpha-amylase (K07405).
- Maltose <=> D-Glucose. Reaction R00028: Maltose + H2O <=> 2 D-Glucose [EC 3.2.1.20]. Catalysed by alpha-glucosidase (malZ, K01187); maltase-glucoamylase (MGAM, K12047); lysosomal alpha-glucosidase (GAA, K12316); neutral alpha-glucosidase C (GANC, K12317).
- Maltose <=> D-Glucose. Reaction R01555: Maltose + Orthophosphate <=> D-Glucose + beta-D-Glucose 1-phosphate [EC 2.4.1.8]. Catalysed by maltose phosphorylase (mapA, K00691).
- Reaction R01557: Maltose <=> alpha,alpha-Trehalose [EC 5.4.99.16]. Catalysed by maltose alpha-D-glucosyltransferase / alpha-amylase (treS, K05343).
- Maltose <=> D-Glucose. Reaction R05196: Amylose + n D-Glucose <=> n Maltose [EC 2.4.1.25]. Catalysed by 4-alpha-glucanotransferase (malQ, K00705); 4-alpha-glucanotransferase (jgt, K22451).
- Maltose <=> alpha-Maltose 1-phosphate. Reaction R09945: ATP + Maltose <=> ADP + alpha-Maltose 1-phosphate [EC 2.7.1.175]. Catalysed by maltokinase (pep2, K16146).
- S-Adenosyl-L-homocysteine <=> S-Inosyl-L-homocysteine. Reaction R00193: S-Adenosyl-L-homocysteine + H2O <=> S-Inosyl-L-homocysteine + Ammonia [EC 3.5.4.28]. Catalysed by 5-methylthioadenosine/S-adenosylhomocysteine deaminase (mtaD, K12960).
- S-Inosyl-L-homocysteine <=> L-Homocysteine. Reaction R12588: S-Inosyl-L-homocysteine + H2O <=> Inosine + L-Homocysteine [EC 3.13.1.9]. Catalysed by S-inosyl-L-homocysteine hydrolase (K01566).
- S-Adenosyl-L-homocysteine <=> S-Adenosyl-L-methionine. Reaction R00367: S-Adenosyl-L-methionine + Glycine <=> S-Adenosyl-L-homocysteine + Sarcosine [EC 2.1.1.156, 2.1.1.162, 2.1.1.20]. Catalysed by glycine N-methyltransferase (GNMT, K00552).
- 6-Pyruvoyltetrahydropterin <=> 6-Lactoyl-5,6,7,8-tetrahydropterin. Reaction R04285: 6-Lactoyl-5,6,7,8-tetrahydropterin + NADP+ <=> 6-Pyruvoyltetrahydropterin + NADPH + H+ [EC 1.1.1.184, 1.1.1.21, 1.1.1.220]. Catalysed by aldehyde reductase (AKR1B, K00011); carbonyl reductase 1 (CBR1, K00079).
- 6-Lactoyl-5,6,7,8-tetrahydropterin <=> Tetrahydrobiopterin. Reaction R01813: Tetrahydrobiopterin + NADP+ <=> 6-Lactoyl-5,6,7,8-tetrahydropterin + NADPH + H+ [EC 1.1.1.153]. Catalysed by sepiapterin reductase (SPR, K00072).
- Tetrahydrobiopterin <=> Dihydrobiopterin. Reaction R01793: Dihydrobiopterin + NADH + H+ <=> Tetrahydrobiopterin + NAD+ [EC 1.5.1.34]. Catalysed by dihydropteridine reductase (QDPR, K00357).
- Reaction R11767: Dihydrobiopterin <=> 7,8-Dihydrobiopterin. Non-enzymatic.
- 7,8-Dihydrobiopterin <=> Sepiapterin. Reaction R02975: 7,8-Dihydrobiopterin + NADP+ <=> Sepiapterin + NADPH + H+ [EC 1.1.1.153, 1.1.1.184]. Catalysed by sepiapterin reductase (SPR, K00072); carbonyl reductase 1 (CBR1, K00079).
- 7,8-Dihydrobiopterin <=> Biopterin. Reaction R12644: 7,8-Dihydrobiopterin + NADP+ <=> Biopterin + NADPH + H+ [EC 1.5.1.33]. Catalysed by pteridine reductase (PTR1, K03793).
- Tetrahydrobiopterin <=> Dihydrobiopterin. Reaction R01794: Dihydrobiopterin + NADPH + H+ <=> Tetrahydrobiopterin + NADP+ [EC 1.5.1.34]. Catalysed by dihydropteridine reductase (QDPR, K00357).
- Tetrahydrobiopterin <=> Biopterin. Reaction R01812: Tetrahydrobiopterin + 2 NADP+ <=> Biopterin + 2 NADPH + 2 H+ [EC 1.5.1.33]. Catalysed by pteridine reductase (PTR1, K03793).
- Tetrahydrobiopterin <=> 4a-Hydroxytetrahydrobiopterin. Reaction R07211: L-Phenylalanine + Tetrahydrobiopterin + Oxygen <=> L-Tyrosine + 4a-Hydroxytetrahydrobiopterin [EC 1.14.16.1]. Catalysed by phenylalanine-4-hydroxylase (phhA, PAH, K00500).
- 4a-Hydroxytetrahydrobiopterin <=> Dihydrobiopterin. Reaction R04734: 4a-Hydroxytetrahydrobiopterin <=> Dihydrobiopterin + H2O [EC 4.2.1.96]. Catalysed by 4a-hydroxytetrahydrobiopterin dehydratase (PCBD, phhB, K01724).
- Tetrahydrobiopterin <=> 4a-Hydroxytetrahydrobiopterin. Reaction R07212: L-Tyrosine + Tetrahydrobiopterin + Oxygen <=> 3,4-Dihydroxy-L-phenylalanine + 4a-Hydroxytetrahydrobiopterin [EC 1.14.16.2]. Catalysed by tyrosine 3-monooxygenase (TH, K00501).
- Tetrahydrobiopterin <=> 4a-Hydroxytetrahydrobiopterin. Reaction R07213: L-Tryptophan + Tetrahydrobiopterin + Oxygen <=> 5-Hydroxy-L-tryptophan + 4a-Hydroxytetrahydrobiopterin [EC 1.14.16.4]. Catalysed by tryptophan 5-monooxygenase (TPH1_2, K00502).
- Tetrahydrobiopterin <=> 6-(1'-Hydroxy-2'-oxopropyl)-tetrahydropterin. Reaction R11764: Tetrahydrobiopterin + NADP+ <=> 6-(1'-Hydroxy-2'-oxopropyl)-tetrahydropterin + NADPH + H+ [EC 1.1.1.21]. Catalysed by aldehyde reductase (AKR1B, K00011).
- 6-(1'-Hydroxy-2'-oxopropyl)-tetrahydropterin <=> 6-Pyruvoyltetrahydropterin. Reaction R11763: 6-(1'-Hydroxy-2'-oxopropyl)-tetrahydropterin + NADP+ <=> 6-Pyruvoyltetrahydropterin + NADPH + H+ [EC 1.1.1.153, 1.1.1.213]. Catalysed by sepiapterin reductase (SPR, K00072); aldo-keto reductase family 1 member C3 (AKR1C3, K04119).
- Tetrahydrobiopterin <=> 7,8-Dihydrobiopterin. Reaction R11765: Tetrahydrobiopterin + NADP+ <=> 7,8-Dihydrobiopterin + NADPH + H+ [EC 1.5.1.3, 1.5.1.33]. Catalysed by dihydrofolate reductase (DHFR, folA, K00287); pteridine reductase (PTR1, K03793).
- Reaction R11766: 6-Lactoyl-5,6,7,8-tetrahydropterin <=> Sepiapterin. Non-enzymatic.
- L-Ornithine <=> L-Proline. Reaction R00671: L-Ornithine <=> L-Proline + Ammonia [EC 4.3.1.12]. Catalysed by ornithine cyclodeaminase (ocd, K01750); arginine dihydrolase / ornithine cyclodeaminase (argZ, K27542).
- O-Acetyl-L-serine <=> S-Sulfo-L-cysteine. Reaction R03132: O-Acetyl-L-serine + Thiosulfate <=> S-Sulfo-L-cysteine + Acetate [EC 2.5.1.144, 2.5.1.47, 2.5.1.48]. Catalysed by S-sulfo-L-cysteine synthase (O-acetyl-L-serine-dependent) (cysM, K12339); S-sulfo-L-cysteine synthase (O-acetyl-L-serine-dependent) (CS26, K22846).
- Apigenin <=> Naringenin. Reaction R02445: Naringenin + 2-Oxoglutarate + Oxygen <=> Apigenin + Succinate + CO2 + H2O [EC 1.14.20.5]. Catalysed by flavone synthase I (FNSI, K13077).
- Naringenin <=> Naringenin 7-O-beta-D-glucoside. Reaction R02897: UDP-glucose + Naringenin <=> UDP + Naringenin 7-O-beta-D-glucoside [EC 2.4.1.185]. Enzyme: flavanone 7-O-beta-glucosyltransferase.
- Naringenin 7-O-beta-D-glucoside <=> Naringin. Reaction R06820: Naringenin 7-O-beta-D-glucoside + UDP-L-rhamnose <=> Naringin + UDP [EC 2.4.1.236]. Catalysed by flavanone 7-O-glucoside 2''-O-beta-L-rhamnosyltransferase (C12RT1, K13080).
- Naringenin 7-O-beta-D-glucoside <=> Naringin. Reaction R13064: Naringin + H2O <=> Naringenin 7-O-beta-D-glucoside + beta-L-Rhamnose [EC 3.2.1.40]. Catalysed by alpha-L-rhamnosidase (ramA, K05989).
- Naringenin <=> Naringenin 7-O-beta-D-glucoside. Reaction R13081: Naringenin 7-O-beta-D-glucoside + H2O <=> Naringenin + beta-D-Glucose [EC 3.2.1.21]. Catalysed by beta-glucosidase (bglX, K05349); beta-glucosidase (bglB, K05350).
- Apigenin <=> Luteolin. Reaction R06537: Apigenin + [Reduced NADPH---hemoprotein reductase] + Oxygen <=> Luteolin + [Oxidized NADPH---hemoprotein reductase] + H2O [EC 1.14.14.81, 1.14.14.82]. Catalysed by flavonoid 3'-monooxygenase (CYP75B1, K05280).
- Apigenin <=> Naringenin. Reaction R12278: Naringenin + [Reduced NADPH---hemoprotein reductase] + Oxygen <=> Apigenin + [Oxidized NADPH---hemoprotein reductase] + 2 H2O [EC 1.14.19.76]. Catalysed by flavone synthase II (CYP93B2_16, K23179); flavone synthase II (CYP93G1, K23180).
- N-Acetylneuraminate <=> N-Acetyl-D-mannosamine. Reaction R01811: N-Acetylneuraminate <=> N-Acetyl-D-mannosamine + Pyruvate [EC 4.1.3.3]. Catalysed by N-acetylneuraminate lyase (nanA, NPL, K01639).
- Tyramine <=> 4-Hydroxyphenylacetaldehyde. Reaction R02382: Tyramine + H2O + Oxygen <=> 4-Hydroxyphenylacetaldehyde + Ammonia + Hydrogen peroxide [EC 1.4.3.21, 1.4.3.4, 1.4.9.2, 1.4.3.-]. Catalysed by monoamine oxidase (MAO, aofH, K00274); primary-amine oxidase (AOC3, AOC2, K00276); aralkylamine dehydrogenase light chain (aauA, K13371); aralkylamine dehydrogenase heavy chain (aauB, K13372); tyramine oxidase subunit A (tynA, K25271); tyramine oxidase subunit B (tynB, K25272).
- Tyramine <=> N-Methyltyramine. Reaction R02384: S-Adenosyl-L-methionine + Tyramine <=> S-Adenosyl-L-homocysteine + N-Methyltyramine [EC 2.1.1.27]. Enzyme: tyramine N-methyltransferase.
- N-Methyltyramine <=> Hordenine. Reaction R03943: N-Methyltyramine + S-Adenosyl-L-methionine <=> Hordenine + S-Adenosyl-L-homocysteine [EC 2.1.1.-].
- 1-Hydroxy-1,2-dihydrolycopene <=> 3,4-Dihydroanhydrorhodovibrin. Reaction R07527: 1-Hydroxy-1,2-dihydrolycopene + S-Adenosyl-L-methionine <=> 3,4-Dihydroanhydrorhodovibrin + S-Adenosyl-L-homocysteine [EC 2.1.1.210]. Catalysed by demethylspheroidene O-methyltransferase (crtF, K09846).
- 3,4-Dihydroanhydrorhodovibrin <=> 3',4'-Dihydrorhodovibrin. Reaction R07528: 3,4-Dihydroanhydrorhodovibrin + H2O <=> 3',4'-Dihydrorhodovibrin [EC 4.2.1.131]. Catalysed by carotenoid 1,2-hydratase (crtC, K09844).
- 3',4'-Dihydrorhodovibrin <=> 3,4,3',4'-Tetrahydrospirilloxanthin. Reaction R07529: 3',4'-Dihydrorhodovibrin + S-Adenosyl-L-methionine <=> 3,4,3',4'-Tetrahydrospirilloxanthin + S-Adenosyl-L-homocysteine [EC 2.1.1.210]. Catalysed by demethylspheroidene O-methyltransferase (crtF, K09846).
- Spirilloxanthin <=> 2-Ketospirilloxanthin. Reaction R07525: Spirilloxanthin + 2 Oxygen + 4 Reduced ferredoxin + 4 H+ <=> 2-Ketospirilloxanthin + 3 H2O + 4 Oxidized ferredoxin [EC 1.14.15.9]. Catalysed by spheroidene monooxygenase (crtA, K09847).
- 2-Ketospirilloxanthin <=> 2,2'-Diketospirilloxanthin. Reaction R07526: 2-Ketospirilloxanthin + 2 Oxygen + 4 Reduced ferredoxin + 4 H+ <=> 2,2'-Diketospirilloxanthin + 3 H2O + 4 Oxidized ferredoxin [EC 1.14.15.9]. Catalysed by spheroidene monooxygenase (crtA, K09847).
- (2S)-3-Sulfolactaldehyde <=> (S)-3-Sulfolactate. Reaction R11677: (2S)-3-Sulfolactaldehyde + NAD+ + H2O <=> (S)-3-Sulfolactate + NADH + H+ [EC 1.2.1.97]. Catalysed by 3-sulfolactaldehyde dehydrogenase (K28635).
- (S)-3-Sulfolactate <=> 3-Sulfopyruvate. Reaction R05693: (S)-3-Sulfolactate + NAD+ <=> 3-Sulfopyruvate + NADH + H+ [EC 1.1.1.310]. Catalysed by (S)-sulfolactate dehydrogenase (slcC, K16843).
- Very-long-chain acyl-CoA <=> Very-long-chain trans-2,3-dehydroacyl-CoA. Reaction R10828: Very-long-chain acyl-CoA + NADP+ <=> Very-long-chain trans-2,3-dehydroacyl-CoA + NADPH + H+ [EC 1.3.1.93]. Catalysed by very-long-chain enoyl-CoA reductase (TER, TSC13, K10258).
- Trehalose dimycolate <=> Mycolic acid. Reaction R13279: Trehalose dimycolate + H2O <=> Mycolic acid + Trehalose monomycolate. Catalysed by trehalose dimycolate hydrolase (tdmh, K27308); trehalose dimycolate hydrolase (cut3, tdmh, K27359).
- (2R)-3-Sulfolactate <=> 3-Sulfopyruvate. Reaction R07137: (2R)-3-Sulfolactate + NADP+ <=> 3-Sulfopyruvate + NADPH + H+ [EC 1.1.1.338]. Catalysed by (2R)-3-sulfolactate dehydrogenase (NADP+) (comC, K16844).
- (2R)-3-Sulfolactate <=> Pyruvate. Reaction R07633: (2R)-3-Sulfolactate <=> Pyruvate + HSO3- [EC 4.4.1.24]. Catalysed by (2R)-sulfolactate sulfo-lyase subunit alpha (suyA, K16845); (2R)-sulfolactate sulfo-lyase subunit beta (suyB, K16846).
- L-2,4-Diaminobutanoate <=> 1,3-Diaminopropane. Reaction R07650: L-2,4-Diaminobutanoate <=> 1,3-Diaminopropane + CO2 [EC 4.1.1.86]. Catalysed by L-2,4-diaminobutyrate decarboxylase (ddc, K13745).
- 1,3-Diaminopropane <=> 3-Aminopropanal. Reaction R03139: 1,3-Diaminopropane + Oxygen + H2O <=> 3-Aminopropanal + Ammonia + Hydrogen peroxide [EC 1.4.3.21, 1.4.3.22]. Catalysed by primary-amine oxidase (AOC3, AOC2, K00276).
- Ectoine <=> 5-Hydroxyectoine. Reaction R08050: Ectoine + 2-Oxoglutarate + Oxygen <=> 5-Hydroxyectoine + Succinate + CO2 [EC 1.14.11.55]. Catalysed by ectoine hydroxylase (ectD, K10674).
- (S)-4-Hydroxymandelonitrile <=> Hydrogen cyanide. Reaction R02676: (S)-4-Hydroxymandelonitrile <=> Hydrogen cyanide + 4-Hydroxybenzaldehyde [EC 4.1.2.11]. Catalysed by hydroxymandelonitrile lyase (K08249).
- (S)-4-Hydroxymandelonitrile <=> Dhurrin. Reaction R10035: Dhurrin + H2O <=> (S)-4-Hydroxymandelonitrile + beta-D-Glucose [EC 3.2.1.21]. Catalysed by beta-glucosidase (K01188); beta-glucosidase (bglX, K05349); beta-glucosidase (bglB, K05350).
- 3-Dehydrosphinganine <=> Oxidized ceramide. Reaction R13552: 3-Dehydrosphinganine + Acyl-CoA <=> Oxidized ceramide + CoA [EC 2.3.1.-]. Catalysed by bacterial ceramide synthase (bcerS, K28560).
- Sphinganine <=> Sphinganine 1-phosphate. Reaction R02976: ATP + Sphinganine <=> ADP + Sphinganine 1-phosphate [EC 2.7.1.91]. Catalysed by sphingosine kinase (SPHK, K04718).
- Sphinganine 1-phosphate <=> Ethanolamine phosphate. Reaction R02464: Sphinganine 1-phosphate <=> Ethanolamine phosphate + Hexadecanal [EC 4.1.2.27]. Catalysed by sphinganine-1-phosphate aldolase (SGPL1, DPL1, K01634).
- Ethanolamine phosphate <=> Acetaldehyde. Reaction R00748: Ethanolamine phosphate + H2O <=> Acetaldehyde + Ammonia + Orthophosphate [EC 4.2.3.2]. Catalysed by ethanolamine-phosphate phospho-lyase (AGXT2L1, ETNPPL, K14286).
- Sphinganine <=> Dihydroceramide. Reaction R06518: Dihydroceramide + H2O <=> Fatty acid + Sphinganine [EC 3.5.1.23]. Catalysed by dihydroceramidase (ACER3, YDC1, K04711); acid ceramidase (ASAH1, K12348); neutral ceramidase (ASAH2, K12349).
- Dihydroceramide <=> Phytoceramide. Reaction R06526: Dihydroceramide + 2 Ferrocytochrome b5 + Oxygen + 2 H+ <=> Phytoceramide + 2 Ferricytochrome b5 + H2O [EC 1.14.18.5]. Catalysed by sphinganine C4-monooxygenase (SUR2, K04713).
- Sphinganine <=> Sphinganine 1-phosphate. Reaction R06520: Sphinganine 1-phosphate + H2O <=> Sphinganine + Orthophosphate [EC 3.1.3.4, 3.1.3.-]. Catalysed by phospholipid phosphatase (PLPP1_2_3, K01080); sphingosine-1-phosphate phosphatase 1 (SGPP1, K04716); sphingosine-1-phosphate phosphotase 2 (SGPP2, K04717); dihydrosphingosine 1-phosphate phosphatase (LCB3, YSR3, K23451).
- Sphinganine <=> Phytosphingosine. Reaction R06525: Sphinganine + 2 Ferrocytochrome b5 + Oxygen + 2 H+ <=> Phytosphingosine + 2 Ferricytochrome b5 + H2O [EC 1.14.18.5]. Catalysed by sphinganine C4-monooxygenase (SUR2, K04713).
- Phytosphingosine <=> Phytoceramide. Reaction R06527: C26-CoA + Phytosphingosine <=> CoA + Phytoceramide [EC 2.3.1.297]. Catalysed by very-long-chain ceramide synthase (LAG1, LAC1, K04709).
- Phytosphingosine <=> Phytoceramide. Reaction R06528: Phytoceramide + H2O <=> Fatty acid + Phytosphingosine [EC 3.5.1.23]. Catalysed by phytoceramidase (YPC1, K05848); acid ceramidase (ASAH1, K12348); neutral ceramidase (ASAH2, K12349).
- N-Acylsphingosine <=> Ceramide 1-phosphate. Reaction R01495: ATP + N-Acylsphingosine <=> ADP + Ceramide 1-phosphate [EC 2.7.1.138]. Catalysed by ceramide kinase (CERK, K04715).
- N-Acylsphingosine <=> Sphingosine. Reaction R01496: Acyl-CoA + Sphingosine <=> CoA + N-Acylsphingosine [EC 2.3.1.24, 2.3.1.291, 2.3.1.297, 2.3.1.298, 2.3.1.299]. Catalysed by sphingoid base N-stearoyltransferase (CERS1, LASS1, K04710); sphingoid base N-palmitoyltransferase (CERS5_6, LASS5_6, K23727); very-long-chain ceramide synthase (CERS2_4, LASS2_4, K24621); very-long-chain ceramide synthase / ultra-long-chain ceramide synthase (CERS3, LASS3, K24622); very-long-chain ceramide synthase (LOH1_3, K28194); ceramide synthase (LOH2, K28195).
